Organism: Homo sapiens
Source: CORUM
Purification: coimmunoprecipitation
Reference: PMID 10383454

Subunits (2):
- IRAK1 (interleukin 1 receptor associated kinase 1): Interleukin-1 receptor-associated kinase 1
- IRAK3 (interleukin 1 receptor associated kinase 3): Interleukin-1 receptor-associated kinase 3

Complex: IRAK1-IRAK3 complex
Functions: innate immune response
